EC 3.4.22.64: caspase-11 (BRENDA) (part 1 of 4)
Reaction: strict requirement for Asp at the P1 position and has a preferred cleavage sequence of (Ile/Leu/Val/Phe)-Gly-His-Asp-/-
Class: Hydrolases > Acting on peptide bonds (peptidases) > Cysteine endopeptidases
Synonyms: C14.012, caspase 11, caspase-11, caspase-4, Ich-3, ICH-3 protease

Protein in Mus musculus: studied in [Chang 2000, Wang 1998, Kang 2000, Kang 2005, Arai 2004, Endo 2006, Furuya 2004, Li 2008, Bailly 2007, Li 2007, Heo 2009, Lee 2008, Ra 2009, Bulosan 2009, Melcher 2008, Choi 2009, Py 2014, Vigano 2013, Stowe 2015, Case 2013]; Casp4 (P70343) [van de Craen 1997, Wang 1996, Namba 2009, Suyama 2008, Allen 2019, Lee 2018, Sun 2018, Kayagaki 2015, Flood 2019, Man 2017, Chan 2023]; C57BL, wild type and p53KO mice [Yi 2009]; gene Casp11 [Kayagaki 2011, Shin 2013, Ng 2013, Aachoui 2013]; Casp4 (P70343) (cf. caspase-4, EC 3.4.22.57) [Perlee 2020, Liu 2023, Huang 2019, Liu 2020, Kovacs 2020, Akuma 2024, Krause 2019, Mamantopoulos 2019, Cheng 2023, Zaslona 2020, Agnew 2021, Bibo-Verdugo 2022, Ye 2019, Miao 2019, Li 2021, Devant 2023]; Casp4 (P70343) (cf. caspase-4, EC 3.4.22.57; C57BL/6 and and BALB/c mice) [Lu 2019]
Natural substrates and products in Mus musculus: phenotype of animals deficient in caspase-11: resistant to lipopolysaccharide-induced caspase-1 processing, interleukin-1alpha and interleukin-beta secretion, and endotoxic shock [Chang 2000]; enzyme is involved in cytokine activation [Chang 2000]; the enzyme is involved in cytokine activation [Chang 2000]; the enzyme may play a very important role in apoptosis and inflammatory responses and may be an upstream regulator of ICE [Wang 1996]; overexpression induces apoptosis [Wang 1998]; pro-caspase-11 physically interacts with pro-ICE in cells, the expression of casp-11 is essential for activation of ICE. Caspase-11 is a compinent of ICE complex and is required for the activation of ICE. Important role of ICE and caspase-11 in mediating apoptosis in pathological conditions [Wang 1998]; the enzyme is a critical initiator caspase responsible for the activation of caspase-3. The enzyme is an upstream activator of caspase-1. Caspase-11 deficient animals have a reduced number of apoptotic cells and a defect in caspase-3 activation after middle cerebral artery occlusion. The enzyme is A VERY IMPORTANT REGULATOR OF APOPTOSIS [Kang 2000]; procaspase-1 + H2O -> ? [Kang 2000]; procaspase-3 + H2O -> ? (the enzyme is a critical initiator caspase responsible for the activation of caspase-3) [Kang 2000]; caspase-11 has a regulatory role in ethanol-induced apoptosis. Suppression of caspase-11 expression may be a mechanism by which Scutellariae radix (Chinese herbal medicine) exerts its cytoprotective effect [Kang 2005]; neurotoxic effects of lipopolysaccharide on nigral dopaminergic neurons are mediated by microglial activation, interleukin-1beta, and expression of caspase-11 in mice [Arai 2004]; C/EBP homologous protein (CHOP) is crucial for the induction of caspase-11 and the pathogenesis of lipopolysaccharide-induced inflammation [Endo 2006]; neurotoxicity of 1-methyl-4-pheny-1,2,3,6-tetrahydropyridine may be mediated via activation of the caspase-11 cascade and inflammatory cascade, as well as the mitochondrial apoptotic cascade [Furuya 2004]; Flightless-I regulates the subcellular distribution of caspase-11 by promoting its localization at the cell leading edge [Li 2008]; a pathway modulating inflammatory-cell migration involve caspase-11 and actin interacting protein 1 [Bailly 2007]; caspase-11 may be a central regulator of multiple events, including cell migration, cytokine maturation and apoptosis, during inflammation responses. Caspase-11 interacts physically and functionally with actin interacting protein 1, an activator of cofilin-mediated actin depolymerization. Caspase-11 and actin interacting protein 1 work cooperatively to promote cofilin-mediated actin depolymerization [Li 2007]
Natural substrates and products in Mus musculus: cationic channel subunit transient receptor potential channel 1 + H2O -> ? (i.e. TRPC1, plays a role in regulating innate immunity by modulating channel complexes during inflammatory responses) [Py 2014]; other caspases are substrates of caspase-11 [Py 2014]; gasdermin D + H2O -> ? [Kayagaki 2015, Huang 2019, Liu 2020, Kovacs 2020, Akuma 2024, Zaslona 2020, Bibo-Verdugo 2022, Ye 2019]; gasdermin D + H2O -> N-terminal domain of gasdermin D + C-terminal domain of gasdermin D [Miao 2019]; gasdermin-D + H2O -> ? [Chan 2023]; Pro-interleukin-1beta + H2O -> ? [Chan 2023]; gasdermin D + H2O -> ? (cleavage of gasdermin D (GSDMD) into pore-forming peptides) [Lu 2019]; mouse interleukin-18 + H2O -> ? (low activity) [Devant 2023]
Substrates and products in Mus musculus: optimal cleavage site is IEHD, LEHD, VEHD or PEHD [Kang 2000]; procaspase-1 + H2O -> ? (the enzyme is an upstream activator of caspase-1) [Kang 2000]; procaspase-3 + H2O -> ? [Kang 2000]; acetyl-VEHD-7-amido-4-methylcoumarin + H2O -> acetyl-VEHD + 7-amino-4-methylcoumarin [Lee 2008, Ra 2009]; cationic channel subunit transient receptor potential channel 1 + H2O -> ? [Py 2014]; gasdermin D + H2O -> ? [Lee 2018]; caspase-1 + H2O -> ? [Sun 2018]; DABYL-GQLSLLSDGID-Glu + H2O -> ? (synthetic substrate) [Liu 2020]; mouse caspase-11 has an inadequate capacity to cleave pro-IL-1beta. It cleaves gasdermin D more efficiently than pro-IL-1beta [Bibo-Verdugo 2022]; acetyl-WEHD-7-amido-4-methylcoumarin + H2O -> acetyl-WEHD + 7-amino-4-methylcoumarin [Chan 2023]; dimerised caspase-11 cannot cleave pro-interleukin-1beta of either species, mouse or human [Chan 2023]; human interleukin-18 + H2O -> ? [Devant 2023]; mouse caspase-11 cannot cleave IL-1beta efficiently [Devant 2023]
Activators (+) in Mus musculus: benzene, increase of caspase-4 expression after 12 days of oral benzene treatment to p53KO mice [Yi 2009]; the adaptor protein TRIF upregulates procaspase-11 expression, and this upregulation is required for caspase-11 processing and activation. Lipopolysaccharide treatment or type I IFN treatment alone does not cause caspase-11-dependent cell death [Shin 2013]; cholera toxin B (a caspase-11-activating toxin) [Ng 2013]; activation through dimerization. Signaling pathways involved in caspase-11 activation, overview [Ng 2013]; Bacterial infection triggers caspase-11 activation , and intracellular lipopolysaccharide triggers caspase-11 activation, Toll-like receptor 4 is dispensable for caspase-11 triggering by cytoplasmic lipopolysaccharide, mechanism, detailed overview [Stowe 2015]; caspase-11 is activated by a cytosolic sensing mechanism that detects bacterial-derived signals delivered into the host cytosol through the type IV secretion apparatus. Caspase-11 activation by Legionella pneumophila has distinct kinetic and molecular parameters, overview. Caspase-11 activation requires upstream protein(s) capable of sensing a microbial or endogenous danger signal. Caspase-11 requires type I IFN production mediated by TRIF-dependent TLR signaling. And caspase-1 is dispensable for caspase-11-dependent pyroptosis induced by Legionella pneumophila [Case 2013]; the cholera toxin B subunit and many different Gram-negative bacteria can trigger Caspase-11 activation in vitro. Cytosolic infection of cells with Burkholderia species and cytyosolic mutants of Salmonella typhimurium and Legionella pneumophila trigger the enzyme [Aachoui 2013]; lipopolysaccharides (the non-canonical inflammatory pathway-induced pyroptosis is induced by lipopolysaccharide (LPS) on the surface of gram-negative bacteria. This activates caspase-11. LPS to directly enter the cell and activate caspase-11) [Huang 2019]; LPS (cytosolic LPS induces Casp11 speck formation. Binding of bacterial LPS to its cytosolic sensor, caspase-11 (Casp11), promotes Casp11 aggregation within a high-molecular-weight complex and activation of caspase-11 catalytic activity) [Akuma 2024]; lipopolysaccharide (LPS, activates the enzyme) [Mamantopoulos 2019]; lipopolysaccharide (LPS, activates caspase-11. Caspase-11 can be activated by binding to internalized LPS) [Cheng 2023]; LPS (caspase-11 is an essential endogenous receptor for LPS, which binds to the CARD domain of caspase-11 through its lipid A tail moiety to regulate caspase-11 activation, overview) [Agnew 2021]
Activators (+) in Mus musculus: oxidized phospholipids (interact with caspase-11 by binding to the CARD domain, high doses induce caspase-11 oligomerization and activation) [Agnew 2021]; lipopolysaccharide (LPS from Escherichia coli strain 0111:B4) [Ye 2019]; caspase-11 auto-processing activates the enzyme [Chan 2023]; lipopolysaccharide (activation by intracellular LPS leading to caspase-11 oligomerizes into protein complexes and enzymatic cleavage of gasdermin D (GSDMD) into pore-forming peptides. Recognition of LPS by caspase-11 requires guanylate-binding proteins (GBPs). LPS-caspase-11 interaction in the intestinal epithelium is not observed when GBPchr3 KO (knockout) mice, which lack GBP1, 2, 3, 5, and 7, are used as HSCT recipients) [Lu 2019]
Inhibitors (-) in Mus musculus: Z-LEHD-fluoromethylketone [Lee 2008]; prostaglandin 2 (PGE2, inhibits cpyroptosis and IL-1beta secretion in macrophages) [Zaslona 2020]; L-adrenaline (inhibits of caspase-11 activation via activated PKA that facilitates caspase-11 phosphorylation) [Agnew 2021]; oxidized phospholipids (interact with caspase-11 by binding to the CARD domain, low doses compete with LPS and inhibit caspase-11 activation) [Agnew 2021]
Function in Mus musculus: malfunction (germline mutation of Casp11 in mouse strain 129 abolishes inflammasome activation by CTB. Strain 129 mice, like Casp11-/- mice, exhibits defects in IL-1beta production and harbours a mutation in the Casp11 locus that attenuates caspase-11 expression) [Kayagaki 2011]; physiological function (caspase-11 mediates non-canonical inflammasome activation.Caspase-11 rather than caspase-1 is required for lipopolysaccharide-induced lethality. Interleukin-1beta secretion in response to other bacterial toxins, including adenylcyclase toxin, listeriolysin O toxin, or Clostridium difficile toxin B, is not affected by caspase-11 deficiency. Caspase-11 also is dispensable for NLRP3-dependent IL-1beta secretion in response to monosodium urate, calcium pyrophosphate, or the ionophore nigericin. In contrast, NLRP3- and ASC-dependent IL-1beta secretion from BMDMs infected with live Escherichia coli, Citrobacter rodentium and Vibriae cholerae, requires caspase-11, with or without lipopolysaccharide priming) [Kayagaki 2011]; malfunction (all Casp1-/- mice also lack caspase-11, due to the generation of the Casp1-/- line in the 129 mouse strain background, which express a mis-spliced and truncated version of the Casp11 messenger RNA) [Shin 2013]; metabolism (Gram-negative bacteria and certain pore-forming toxins induce a caspase-11-dependent noncanonical inflammasome that contributes to NLRP3-dependent interleukin-1beta release and also triggers NLRP3- and caspase-1-independent cell death and interleukin-1alpha release) [Shin 2013]; physiological function (activated caspase-11 triggers cell death, caspase-11 is essential for the induction of endotoxic shock in vivo) [Shin 2013]; malfunction (upon infection with Salmonella typhimurium, the level of pro-interleukin-1beta maturation in bone marrow derived macrophages is reduced in the absence of caspase-11) [Ng 2013]; metabolism (apoptosis is triggered by the initiator caspases, caspase-2, -8, -9, and -10, which subsequently activate the executioner caspases, caspase-3, -6, and -7) [Ng 2013]; caspase-11 cooperatively interacts with actin-interacting protein to activate cofilin-dependent actin depolymerization leading to increased splenocyte migration, caspase-11-mediated actin depolymerization appears to be independent of its enzymatic activity. Caspase-1, -2, -4, -9, and -11 have particularly long pro-domains that contain either death effector domains (DED) or caspase recruitment domains (CARD), which are thought to confer specificity of activation since they mediate interactions with other DED- and CARD-containing adaptor proteins. Association with these adaptor proteins likely nucleates caspases, increasing their local concentration. This nucleation can favor activation through dimerization [Ng 2013]
Function in Mus musculus: physiological function (caspase-11 is required for cofilin phosphorylation. Caspase-11-dependent cell death and interleukin-1beta secretion can only be detected in vitro in the absence of a NAIP/NLRC4 stimulus, e.g. flagellin. Caspase-11 is required for the release of the alarmins, interleukin-1alpha and HMGB1. The role of caspase-11 in pro-interleukin-18 and pro-interleukin-1beta maturation is dependent on NLRP3/ASC/CASP1 inflammasomes. Pro-inflammatory caspases play important roles in innate immunity. Caspase-11 contributes to host defenses against pathogen invasion. Caspase-11 functions and mechanisms of activation, overview) [Ng 2013]; evolution (caspase-11 is a member of the caspase family of cysteine proteases) [Py 2014]; physiological function (caspase-11 is a highly inducible caspase that controls both inflammatory responses and cell death. Caspase-11 controls interleukin 1beta secretion by potentiating caspase-1 activation and induces caspase-1-independent pyroptosis downstream of noncanonical NLRP3 inflammasome activators such as lipopolysaccharide and Gram-negative bacteria. Caspase-11 modulates the cationic channel composition of the cell and thus regulates the unconventional secretion pathway in a manner independent of caspase-1. Caspase-11 controls the TRPC1-dependent decrease in cytosolic Ca2+ following lipopolysaccharide treatment) [Py 2014]; malfunction (defects in the IFN-alpha/beta, but not IFN-gamma, pathways render macrophages severely impaired in processing of caspase-11 following infection with Salmonella typhimurium, EHEC or Citrobacter rodentium, while exogenous IFN-beta rescues caspase-11 processing in Trif-/- macrophages. The absence of the TRIF-IFNAR pathway abolishes both the expression and activation of caspase-11, and treatment of Trif-/- macrophages with IFN-beta or IFN-gamma restores both the precursor and cleaved forms of caspase-11) [Vigano 2013]; physiological function (mechanisms and implications of caspase-11-mediated noncanonical inflammasome activation, importance of this pathway in regulating host defense against intracellular bacterial pathogens. The pathway engages caspase-11 to trigger both caspase-1-dependent and -independent production of the inflammatory cytokines IL-1beta, IL-18, and IL-1alpha, as well as to promote pyroptosis, a form of genetically programmed cell death that is associated with the release of such cytokines. Caspase-11 is regulated in response to extracellular stimuli, such as lipopolysaccharide and interferons. Regulation of caspase-11 expression, models of activation, and caspase-11 effector functions, overview. Role of caspase-11 in pyroptosis, caspase-11 directly controls the activation of the effector caspases 3 and 7 of the apoptotic pathway independent of caspase-1) [Vigano 2013]
Function in Mus musculus: evolution (inflammatory caspases all share a similar prodomain at the N-terminus responsible for protein-protein interactions: the caspase activation and recruitment domain (CARD). The genes of the inflammatory caspases are all located adjacent to the Casp1 gene on the mammalian chromosome (chromosome 9 in mouse), forming an inflammatory gene cluster. The close proximity of these genes and the high degree of similarity in the caspase protein structures might explain that the multiple inflammatory caspases arose from amplification of the Casp1 gene locus in the early stages of mammalian evolution) [Stowe 2015]; malfunction (Casp11-/- knockout mouse strains are resistant to developing lethal sepsis) [Stowe 2015]; metabolism (Gram-negative bacteria are specifically detected via a surveillance mechanism that involves activation of extracellular receptors such as Toll-like receptors followed by intracellular recognition and activation of pathways such as caspase-11. Extracellular LPS primarily stimulates TLR4, which can serve as a priming signal for expression of inflammasome components. Intracellular LPS can then trigger caspase-11-dependent inflammasome activation in the cytoplasm. Bacterial infection triggers caspase-11 activation and leads to two distinct signals: (i) caspase-1-dependent interleukin-1beta/interleukin-18 secretion and caspase-1-independent pyroptosis) [Stowe 2015]; physiological function (caspase-11 plays a role in the inflammasome in the cytoplasm. Activation of inflammatory caspases, e.g. caspase-11, leads to the processing and maturation of inflammatory cytokines, such as interleukin-1beta and interleukin-18, as well as a specific form of cell death termed pyroptosis. Caspase-11 can induce cell death and form hetero-complexes with caspase-1. Caspase-11 by itself inefficiently cleaves pro-interleukin-1beta, suggesting early on that caspase-11 might rely on caspase-1 for cytokine maturation. The caspase-11 non-canonical inflammasome plays a significant role in Gram-negative bacterial infections, including Escherichia coli, Citrobacter rodentium, Shigella flexneri, Salmonella typhimurium, Legionella pneumophila, and Burkholderia thailandensis, caspase-11 can restrict the replication of intracellular pathogenic bacteria (Salmonella typhimurium and Burkholderia species)) [Stowe 2015]; physiological function (caspase-11 stimulates rapid flagellin-independent pyroptosis in response to Legionella pneumophila. NLRP3 and ASC are both required for caspase-1 activation through the caspase-11-dependent pathway induced by Legionella pneumophila, caspase-11 is required for NAIP/NLRC4-independent pyroptosis Induced by Legionella pneumophila) [Case 2013]
Function in Mus musculus: malfunction (all existing caspase-1 deficient mice also lack Caspase-11 due to the backcrossing of a mutant Casp11 allele from 129 into C57BL/6 mice) [Aachoui 2013]; metabolism (while Salmonella typhimurium and Legionella pneumophila normally reside in the vacuole, specific mutants (sifA and sdhA, respectively) that aberrantly enter the cytosol trigger Caspase-11, enhancing clearance of S. typhimurium sifA in vivo. This response does not require NLRP3, NLRC4, or ASC inflammasome pathways. Burkholderia species that naturally invade the cytosol also trigger Caspase-11, protecting mice from lethal challenge with Burkholderia thailandensis and Burkholderia pseudomallei. Caspase-11 is critical for surviving exposure to ubiquitous environmental pathogens) [Aachoui 2013]; physiological function (caspase-11 is an inflammatory caspase that can also promote interleukin-1beta secretion dependent upon NLRP3, ASC, and Caspase-1. Inflammatory caspase-11 triggers pyroptosis, a form of programmed cell death. The enzyme can be detrimental in inflammatory disease,but has no protective role during infection. Caspase-11 is required for innate immunity to cytosolic, but not vacuolar, bacteria) [Aachoui 2013]; physiological function (caspase-11 deficiency shows the same effect as the combined absence of both caspase-1 and caspase-11 on oviduct pathology. Caspase-11-deficient mice show reduced dilation in both the oviducts and uterus. In the caspase-11-deficient mice, increased chlamydial burdens are observed in the upper genital tract, which correlate with increased CD4 T cell recruitment. There are significantly fewer neutrophils in the oviducts of caspase-11-deficient mice) [Allen 2019]; metabolism (caspase-11 auto-cleavage at the intersubunit linker is essential for optimal catalytic activity and subsequent proteolytic cleavage of gasdermin D. Macrophages from caspase-11-processing dead KI mice (Casp11Prc D285A/D285A) exhibit defective caspase-11 auto-processing and phenocopy Casp11-/- and caspase-11 enzymatically dead KI (Casp11Enz C254A/C254A) macrophages in attenuating responses to cytoplasmic lipopolysaccharide or Gram-negative bacteria infection. Gasdermin D D276A/D276A KI macrophages also fail to cleave gasdermin D and are hyporesponsive to inflammasome stimuli) [Lee 2018]; physiological function (in response to corneal infection with Aspergillus fumigatus, caspase-11-/- mice exhibit the same susceptibility phenotype as IL-1beta-/-, ASC-/-, NLRP3-7-, and caspase-1-/- mice, with impaired neutrophil recruitment to infected corneas and increased hyphal growth. Caspase-11 is required for caspase-1 activation and IL-1eta processing during infection. In vitro, caspase-11 is regulated by the common type I IFN receptor (IFNAR) through JAK-STAT signaling and caspase-11 is required for speck formation and caspase-1 activity) [Sun 2018]
Function in Mus musculus: physiological function (caspase-11 cleaves gasdermin D, and the resulting amino-terminal fragment promotes both pyroptosis and NLRP3-dependent activation of caspase-1 in a cell-intrinsic manner. Gasdermin D is essential for caspase-11-dependent pyroptosis and interleukin-1beta maturation. Macrophages from gasdermin-/- mice exhibit defective pyroptosis and interleukin-1beta secretion induced by cytoplasmic lipopolysaccharide or Gram-negative bacteria. Gasdermin-/- mice are protected from a lethal dose of lipopolysaccharide) [Kayagaki 2015]; physiological function (Casp11-/- mice are highly susceptible to the azoxymethane dextran sulfate sodium model of colitis-associated cancer, compared to their wild-type littermates. Deficient IL-18 production occurs at initial inflammation stages of disease, and IL-1beta production is more significantly impaired in Casp11-/- colons during established colitis-associated cancer. Casp11-/- colons display defective STAT1 activation during disease progression, and IL-1beta signalling induces caspase-11 expression and STAT1 activation in primary murine macrophages and intestinal epithelial cells) [Flood 2019]; physiological function (caspase-1 and caspase-11 display differential roles in response to infection with the fungal pathogen Aspergillus fumigatus. Casp11-/- mice are more susceptible to infection with Aspergillus fumigatus conidia compared with wild-type mice. Casp11-/- mice succumb to infection with a delayed kinetic compared with Casp1Null mice or Casp1-/- Casp11-/- mice. Caspase-11 has no role in the activation of the inflammasome in bone marrow-derived dendritic cells in response to A. fumigatus, but contributes to the host defense against A. fumigatus infection in vivo) [Man 2017]; malfunction (low-dose Klebsiella pneumoniae infection via the airways to induce a gradually evolving pneumosepsis shows that Casp11-deficient mice display increased bacterial numbers in the lung 12 h and 48 h after inoculation with reduced IL-1alpha levels in bronchoalveolar lavage fluid and increased TNF levels in the lung of Casp11-/- mice at 48 h after inoculation. Caspase-11 deficiency impairs bacterial clearance in the lung, but has no effect on cell death in the lung. Caspase-11 deficiency does not influence lung pathology evoked by Klebsiella) [Perlee 2020]; physiological function (caspase-11 is an intracellular receptor for lipopolysaccharide and regulates pyroptosis, a specific form of inflammatory cell death, which aids in host defense against intracellular gram-negative bacteria. Caspase-11 is also implicated in blood coagulation, local fibrin formation contributes to protective immunity against Klebsiella infection of the lung. Caspase-11 contributes to protective immunity against Klebsiella pneumoniae possibly by activation of blood coagulation in the lung. Role of caspase-11 in host defense during Klebsiella pneumoniae-evoked pneumonia and sepsis, overview) [Perlee 2020]

References:
[Chang 2000] Chang, H.Y.; Yang, X. Proteases from cell suicide: functions and regulation of caspases (2000), Microbiol. Mol. Biol. Rev., 64, 821-846.
[van de Craen 1997] van de Craen, M.; Vandenabeele, P.; Declercq, W.; van den Brande, I.; van Loo, G.; Molemans, F.; Schotte, P.; van Criekinge, W.; Beyaert, R.; Fiers, W. Characterization of seven murine caspase family members (1997), FEBS Lett., 403, 61-69.
[Wang 1996] Wang, S.; Miura, M.; Jung, Y.K.; Zhu, H.; Gagliardini, V.; Shi, L.; Greenberg, A.H.; Yuan, J. Identification and characterization of Ich-3, a member of the interleukin-1beta converting enzyme (ICE)/Ced-3 family and an upstream regulator of ICE (1996), J. Biol. Chem., 271, 20580-20587.
[Wang 1998] Wang, S.; Miura, M.; Jung, Y.K.; Zhu, H.; Li, E.; Yuan, J. Murine caspase-11, an ICE-interacting protease, is essential for the activation of ICE (1998), Cell, 92, 501-509.
[Kang 2000] Kang, S.J.; Wang, S.; Hara, H.; Peterson, E.P.; et al. Dual role of caspase-11 in mediating activation of caspase-1 and caspase-3 under pathological conditions (2000), J. Cell Biol., 149, 613-622.
[Kang 2005] Kang, K.; Oh, Y.K.; Choue, R.; Kang, S.J. Scutellariae radix extracts suppress ethanol-induced caspase-11 expression and cell death in N(2)a cells (2005), Brain Res. Mol. Brain Res., 142, 139-145.
[Arai 2004] Arai, H.; Furuya, T.; Yasuda, T.; Miura, M.; Mizuno, Y.; Mochizuki, H. Neurotoxic effects of lipopolysaccharide on nigral dopaminergic neurons are mediated by microglial activation, interleukin-1beta, and expression of caspase-11 in mice (2004), J. Biol. Chem., 279, 51647-51653.
[Endo 2006] Endo, M.; Mori, M.; Akira, S.; Gotoh, T. C/EBP homologous protein (CHOP) is crucial for the induction of caspase-11 and the pathogenesis of lipopolysaccharide-induced inflammation (2006), J. Immunol., 176, 6245-6253.
[Furuya 2004] Furuya, T.; Hayakawa, H.; Yamada, M.; Yoshimi, K.; Hisahara, S.; Miura, M.; Mizuno, Y.; Mochizuki, H. Caspase-11 mediates inflammatory dopaminergic cell death in the 1-methyl-4-phenyl-1,2,3,6-tetrahydropyridine mouse model of Parkinsons disease (2004), J. Neurosci., 24, 1865-1872.
[Li 2008] Li, J.; Yin, H.L.; Yuan, J. Flightless-I regulates proinflammatory caspases by selectively modulating intracellular localization and caspase activity (2008), J. Cell Biol., 181, 321-333.
[Bailly 2007] Bailly, M. Moving away from death: when caspase-11 meets cofilin (2007), Nat. Cell Biol., 9, 245-246.
[Li 2007] Li, J.; Brieher, W.M.; Scimone, M.L.; Kang, S.J.; Zhu, H.; Yin, H.; von Andrian, U.H.; Mitchison, T.; Yuan, J. Caspase-11 regulates cell migration by promoting Aip1-Cofilin-mediated actin depolymerization (2007), Nat. Cell Biol., 9, 276-286.
[Namba 2009] Namba, T.; Tanaka, K.I.; Ito, Y.; Ishihara, T.; Hoshino, T.; Gotoh, T.; Endo, M.; Sato, K.; Mizushima, T. Positive Role of CCAAT/Enhancer-Binding Protein Homologous Protein, a Transcription Factor Involved in the Endoplasmic Reticulum Stress Response in the Development of Colitis (2009), Am. J. Pathol., 174, 1786-1798.
[Yi 2009] Yi, J.Y.; Hirabayashi, Y.; Choi, Y.K.; Kodama, Y.; Kanno, J.; Han, J.H.; Inoue, T.; Yoon, B.I. Benzene activates caspase-4 and -12 at the transcription level, without an association with apoptosis, in mouse bone marrow cells lacking the p53 gene (2009), Arch. Toxicol., 83, 795-803.
[Suyama 2008] Suyama, K.; Ohmuraya, M.; Hirota, M.; Ozaki, N.; Ida, S.; Endo, M.; Araki, K.; Gotoh, T.; Baba, H.; Yamamura, K. C/EBP homologous protein is crucial for the acceleration of experimental pancreatitis (2008), Biochem. Biophys. Res. Commun., 367, 176-182.
[Heo 2009] Heo, H.; Yoo, L.; Shin, K.S.; Kang, S.J. Suppression of caspase-11 expression by histone deacetylase inhibitors (2009), Biochem. Biophys. Res. Commun., 378, 79-83.
[Lee 2008] Lee, J.M.; Kim, Y.J.; Ra, H.; Kang, S.J.; Han, S.; Koh, J.Y.; Kim, Y.H. The involvement of caspase-11 in TPEN-induced apoptosis (2008), FEBS Lett., 582, 1871-1876.
[Ra 2009] Ra, H.; Kim, H.L.; Lee, H.W.; Kim, Y.H. Essential role of p53 in TPEN-induced neuronal apoptosis (2009), FEBS Lett., 583, 1516-1520.
[Bulosan 2009] Bulosan, M.; Pauley, K.M.; Yo, K.; Chan, E.K.; Katz, J.; Peck, A.B.; Cha, S. Inflammatory caspases are critical for enhanced cell death in the target tissue of Sjoegrens syndrome before disease onset (2009), Immunol. Cell Biol., 87, 81-90.
[Melcher 2008] Melcher, M.; Unger, B.; Schmidt, U.; Rajantie, I.A.; Alitalo, K.; Ellmeier, W. Essential roles for the Tec family kinases Tec and Btk in M-CSF receptor signaling pathways that regulate macrophage survival (2008), J. Immunol., 180, 8048-8056.
[Choi 2009] Choi, J.R.; Heo, H.; Lang, Y.; Shin, K.S.; Kang, S.J. Apoptosis signal-regulating kinase 1 regulates the expression of caspase-11 (2009), FEBS Lett., 583, 3016-3020.
[Kayagaki 2011] Kayagaki, N.; Warming, S.; Lamkanfi, M.; Vande Walle, L.; Louie, S.; Dong, J.; Newton, K.; Qu, Y.; Liu, J.; Heldens, S.; Zhang, J.; Lee, W.P.; Roose-Girma, M.; Dixit, V.M. Non-canonical inflammasome activation targets caspase-11 (2011), Nature, 479, 117-121.
[Shin 2013] Shin, S.; Brodsky, I.E. Caspase-11: the noncanonical guardian of cytosolic sanctity (2013), Cell Host Microbe, 13, 243-245.
[Ng 2013] Ng, T.M.; Monack, D.M. Revisiting caspase-11 function in host defense (2013), Cell Host Microbe, 14, 9-14.
[Py 2014] Py, B.F.; Jin, M.; Desai, B.N.; Penumaka, A.; Zhu, H.; Kober, M.; Dietrich, A.; Lipinski, M.M.; Henry, T.; Clapham, D.E.; Yuan, J. Caspase-11 controls interleukin-1beta release through degradation of TRPC1 (2014), Cell Rep., 6, 1122-1128.
[Vigano 2013] Vigano, E.; Mortellaro, A. Caspase-11: the driving factor for noncanonical inflammasomes (2013), Eur. J. Immunol., 43, 2240-2245.
[Stowe 2015] Stowe, I.; Lee, B.; Kayagaki, N. Caspase-11: arming the guards against bacterial infection (2015), Immunol. Rev., 265, 75-84.
[Case 2013] Case, C.L.; Kohler, L.J.; Lima, J.B.; Strowig, T.; de Zoete, M.R.; Flavell, R.A.; Zamboni, D.S.; Roy, C.R. Caspase-11 stimulates rapid flagellin-independent pyroptosis in response to Legionella pneumophila (2013), Proc. Natl. Acad. Sci. USA, 110, 1851-1856.
[Aachoui 2013] Aachoui, Y.; Leaf, I.A.; Hagar, J.A.; Fontana, M.F.; Campos, C.G.; Zak, D.E.; Tan, M.H.; Cotter, P.A.; Vance, R.E.; Aderem, A.; Miao, E.A. Caspase-11 protects against bacteria that escape the vacuole (2013), Science, 339, 975-978.
[Allen 2019] Allen, J.; Gyorke, C.E.; Tripathy, M.K.; Zhang, Y.; Lovett, A.; Montgomery, S.A.; Nagarajan, U.M. Caspase-11 contributes to oviduct pathology during genital Chlamydia infection in mice (2019), Infect. Immun., 87, e00262 .
[Lee 2018] Lee, B.L.; Stowe, I.B.; Gupta, A.; Kornfeld, O.S.; Roose-Girma, M.; Anderson, K.; Warming, S.; Zhang, J.; Lee, W.P.; Kayagaki, N. Caspase-11 auto-proteolysis is crucial for noncanonical inflammasome activation (2018), J. Exp. Med., 215, 2279-2288 .
[Sun 2018] Sun, Y.; Abbondante, S.; Karmakar, M.; De Jesus Carrion, S.; Che, C.; Hise, A.; Pearlman, E. Neutrophil caspase-11 is required for cleavage of caspase-1 and secretion of IL-1beta in Aspergillus fumigatus infection (2018), J. Immunol., 201, 2767-2775 .
[Kayagaki 2015] Kayagaki, N.; Stowe, I.B.; Lee, B.L.; ORourke, K.; Anderson, K.; Warming, S.; Cuellar, T.; Haley, B.; Roose-Girma, M.; Phung, Q.T.; Liu, P.S.; Lill, J.R.; Li, H.; Wu, J.; Kummerfeld, S.; Zhang, J.; Lee, W.P.; Snipas, S.J.; Salvesen, G.S.; Morris, L.X.; Fitzgerald, L.; Zhang, Y.; Bertram, E.M.; Goodnow, C.C.; Di, D.i.x. Caspase-11 cleaves gasdermin D for non-canonical inflammasome signalling (2015), Nature, 526, 666-671 .
[Flood 2019] Flood, B.; Manils, J.; Nulty, C.; Flis, E.; Kenealy, S.; Barber, G.; Fay, J.; Mills, K.H.G.; Kay, E.W.; Creagh, E.M. Caspase-11 regulates the tumour suppressor function of STAT1 in a murine model of colitis-associated carcinogenesis (2019), Oncogene, 38, 2658-2674 .
[Man 2017] Man, S.M.; Karki, R.; Briard, B.; Burton, A.; Gingras, S.; Pelletier, S.; Kanneganti, T.D. Differential roles of caspase-1 and caspase-11 in infection and inflammation (2017), Sci. Rep., 7, 45126 .
[Perlee 2020] Perlee, D.; de Beer, R.; Florquin, S.; van der Poll, T.; van't Veer, C.; de Vos, A.F. Caspase-11 contributes to pulmonary host defense against Klebsiella pneumoniae and local activation of coagulation (2020), Am. J. Physiol. Lung Cell Mol. Physiol., 319, L105-L114.
[Liu 2023] Liu, M.; Cao, W.; Qin, X.; Tong, J.; Wu, X.; Cheng, Y. Caspase-11 contributes to pain hypersensitivity in the later phase of CFA-induced pain of mice (2023), Brain Res., 1801, 148172.
[Huang 2019] Huang, X.; Feng, Y.; Xiong, G.; Whyte, S.; Duan, J.; Yang, Y.; Wang, K.; Yang, S.; Geng, Y.; Ou, Y.; Chen, D. Caspase-11, a specific sensor for intracellular lipopolysaccharide recognition, mediates the non-canonical inflammatory pathway of pyroptosis (2019), Cell Biosci., 9, 31.
[Liu 2020] Liu, M.; Zhou, K.; Xu, Z.; Ma, H.; Cao, X.; Yin, X.; Zeng, W.; Zahid, A.; Fu, S.; Ni, K.; Ye, X.; Zhou, Y.; Bai, L.; Zhou, R.; Jin, T. Crystal structure of caspase-11 CARD provides insights into caspase-11 activation (2020), Cell Discov., 6, 70.
[Kovacs 2020] Kovacs, S.B.; Oh, C.; Maltez, V.I.; McGlaughon, B.D.; Verma, A.; Miao, E.A.; Aachoui, Y. Neutrophil caspase-11 isessential to defend against a cytosol-invasive bacterium (2020), Cell Rep., 32, 107967.
[Akuma 2024] Akuma, D.C.; Wodzanowski, K.A.; Schwartz Wertman, R.; Exconde, P.M.; Vazquez Marrero, V.R.; Odunze, C.E.; Grubaugh, D.; Shin, S.; Taabazuing, C.; Brodsky, I.E. Catalytic activity and autoprocessing of murine caspase-11 mediate noncanonical inflammasome assembly in response to cytosolic LPS (2024), eLife, 13, e83725.
[Krause 2019] Krause, K.; Daily, K.; Estfanous, S.; Hamilton, K.; Badr, A.; Abu Khweek, A.; Hegazi, R.; Anne, M.N.; Klamer, B.; Zhang, X.; Gavrilin, M.A.; Pancholi, V.; Amer, A.O. Caspase-11 counteracts mitochondrial ROS-mediated clearance of Staphylococcus aureus in macrophages (2019), EMBO Rep., 20, e48109.
[Mamantopoulos 2019] Mamantopoulos, M.; Frising, U.C.; Asaoka, T.; van Loo, G.; Lamkanfi, M.; Wullaert, A. El Tor biotype Vibrio cholerae activates the caspase-11-independent canonical Nlrp3 and pyrin inflammasomes (2019), Front. Immunol., 10, 2463.
[Cheng 2023] Cheng, Y.; Manabe, I.; Hayakawa, S.; Endo, Y.; Oishi, Y. Caspase-11 contributes to site-1 protease cleavage and SREBP1 activation in the inflammatory response of macrophages (2023), Front. Immunol., 14, 1009973.
[Zaslona 2020] Zaslona, Z.; Flis, E.; Nulty, C.; Kearney, J.; Fitzgerald, R.; Douglas, A.R.; McNamara, D.; Smith, S.; ONeill, L.A.J.; Creagh, E.M. Caspase-4 a therapeutic target for peptic ulcer disease (2020), ImmunoHorizons, 4, 627-633.
[Agnew 2021] Agnew, A.; Nulty, C.; Creagh, E.M. Regulation, activation and function of caspase-11 during health and disease (2021), Int. J. Mol. Sci., 22, 1506.
[Bibo-Verdugo 2022] Bibo-Verdugo, B.; Joglekar, I.; Karadi Giridhar, M.N.; Ramirez, M.L.; Snipas, S.J.; Clark, A.C.; Poreba, M.; Salvesen, G.S. Resurrection of an ancient inflammatory locus reveals switch to caspase-1 specificity on a caspase-4 scaffold (2022), J. Biol. Chem., 298, 101931.
[Ye 2019] Ye, Z.; Zhang, L.; Li, R.; Dong, W.; Liu, S.; Li, Z.; Liang, H.; Wang, L.; Shi, W.; Malik, A.B.; Cheng, K.T.; Liang, X. Caspase-11 mediates pyroptosis of tubular epithelial cells and septic acute kidney injury (2019), Kidney Blood Press. Res., 44, 465-478.
[Miao 2019] Miao, N.; Yin, F.; Xie, H.; Wang, Y.; Xu, Y.; Shen, Y.; Xu, D.; Yin, J.; Wang, B.; Zhou, Z.; Cheng, Q.; Chen, P.; Xue, H.; Zhou, L.; Liu, J.; Wang, X.; Zhang, W.; Lu, L. The cleavage of gasdermin D by caspase-11 promotes tubular epithelial cell pyroptosis and urinary IL-18 excretion in acute kidney injury (2019), Kidney Int., 96, 1105-1120.
[Chan 2023] Chan, A.H.; Burgener, S.S.; Vezyrgiannis, K.; Wang, X.; Acklam, J.; Von Pein, J.B.; Pizzuto, M.; Labzin, L.I.; Boucher, D.; Schroder, K. Caspase-4 dimerisation and D289 auto-processing elicit an interleukin-1beta-converting enzyme (2023), Life Sci. Alliance, 6, e202301908.
[Lu 2019] Lu, Y.; Meng, R.; Wang, X.; Xu, Y.; Tang, Y.; Wu, J.; Xue, Q.; Yu, S.; Duan, M.; Shan, D.; Wang, Q.; Wang, H.; Billiar, T.R.; Xiao, X.; Chen, F.; Lu, B. Caspase-11 signaling enhances graft-versus-host disease (2019), Nat. Commun., 10, 4044.
[Li 2021] Li, Z.; Liu, W.; Fu, J.; Cheng, S.; Xu, Y.; Wang, Z.; Liu, X.; Shi, X.; Liu, Y.; Qi, X.; Liu, X.; Ding, J.; Shao, F. Shigella evades pyroptosis by arginine ADP-riboxanation of caspase-11 (2021), Nature, 599, 290-295.
[Devant 2023] Devant, P.; Dong, Y.; Mintseris, J.; Ma, W.; Gygi, S.P.; Wu, H.; Kagan, J.C. Structural insights into cytokine cleavage by inflammatory caspase-4 (2023), Nature, 624, 451-459.